Dithianon: biotransformation pathway (enviPath, Eawag-Soil (single-step))

The total average recovery of radioactivity ranged from 97.3 to 112.5% TAR for all sampling points. The total extractable radioactivity decreased steadily from an average 95.6% TAR at time 0 to about 4.9% TAR at 120 days. The non-extractable radioactivity in soils increased steadily up to 30 days to about average 73.4%, then dropped to about 51.8% at 120 days of incubation. The microbial biomass in the soil decreased from 30.1 mg carbon/100g (soil) at the beginning of the test to 9.8 mg carbon/100g (soil) at the end of the incubation period. Dithianon degraded rapidly in the soil system forming multiple metabolites and bound residues. The identities of parent and the minor metabolites were identified by HPLC co-chromatography with reference standards and/or by LC-MS/MS analyses. 14CO2 was the only major metabolite reached a average maximum value of approximately 43.8% TAR after 120 days of incubation. There were numerous minor transformation products observed, none of them exceeded 2.2% TAR at anytime during the experimental period. Some of the regions of interest (ROI) identified as ROI 1, ROI 4 (a and b), ROI 7 (a and b), ROI 8 (a and b), ROI 9 and ROI 10 (a and b) with 12C:14C isotopic cluster of 3:1. ROI 1 isolated at ~15 min was conducted with different chromatography system and LC-MS/MS condition due to its polarity and its low sensitivity and identified as phthalic acid at a maximum value of <0.1% TAR during experimental periods. The isolated peak at ~29 min (ROI 4) accounted for a maximum average value of 0.6% TAR during the experimental period, shows a mass chromatogram at 282 amu (ROI 4a) and 281 amu (ROI 4b). The isolated peak at ~41 min (ROI 7) accounted for a maximum average value of 1.9% TAR (ranged 1.6- 2.2% TAR), shows a mass chromatogram at 264 amu (ROI 7a) and 314 amu (ROI 7b). The isolated peak at ~42 min (ROI 8) accounted for a maximum average value of 0.9% TAR, shows a mass chromatogram at 659 amu (dimmer)(ROI 8a)(this metabolite matches with retention time of standard CL1017911) and 246 amu (ROI 8b). The isolated peak at ~47 min (ROI 9) is the synthesis impurity which is also detected in the dosing solution and accounted for a maximum average value of 0.9% TAR. It shows a mass chromatogram at 328 amu. The isolated peak at ~51 min (ROI 10) accounted for a maximum average value of 0.4% TAR during the experimental period, shows mass chromatogram at 303 amu (ROI 10a) and 376 amu (ROI 10b). From the bound residues, an additional 3.73 to 3.9% TAR was extracted by 0.5N NaOH solution from the 120 DAT samples. Most of the residual radioactivity was associated to the humin fraction of the soils after 91 and 120 days of incubation and is not expected to be bio-available. HPLC analyses of the fulvic acid fractions from the NaOH extracts of the 120 DAT samples showed more than 100 components and the biggest component accounted for 0.5% TAR. Dithianon was not detected in the NaOH extracts.

Transformation steps:
1. C1=CC2=C(C=C1)C(=O)C3=C(C2=O)SC(=C(C#N)S3)C#N => C1=CC2=C(C=C1)C(=O)C3=C(C2=O)SC4=C(C#N)SN=C4S3
2. C1=CC2=C(C=C1)C(=O)C3=C(C2=O)SC(=C(C#N)S3)C#N => C1=CC2=C(C=C1)C(=O)C3=C(C2=O)SC(=C(C(=O)N)S3)C#N
3. C1=CC2=C(C=C1)C(=O)C3=C(C2=O)SC(=C(C#N)S3)C#N => C1=CC2=C(C=C1)C(=O)C3=C(C2=O)SC4=C(C(=O)C5=C(C=CC=C5)C4=O)S3
4. C1=CC2=C(C=C1)C(=O)C3=C(C2=O)SC(=C(C#N)S3)C#N => C1=CC(=C(C=C1)O)C(=O)C2=C(C(=O)O)SC(=C(C#N)S2)C#N
5. C1=CC2=C(C=C1)C(=O)C3=C(C2=O)SC(=C(C#N)S3)C#N => C1=CC2=C(C=C1)C(=O)C3=C(C(=C(C#N)N3)C#N)C2=O
6. C1=CC2=C(C=C1)C(=O)C3=C(C2=O)SC(=C(C#N)S3)C#N => C1=CC2=C(C=C1)C(=O)C(=CC2=O)S/C(=C(/C#N)\O)/C#N.C1=CC2=C(C=C1)C(=O)C(=C(C2=O)O)S/C(=C/C#N)/C#N
7. C1=CC2=C(C=C1)C(=O)C3=C(C2=O)SC(=C(C(=O)N)S3)C#N => C1=CC2=C(C=C1)C(=O)C3=C(C(=C(C#N)S3)C(=O)N)C2=O
8. C1=CC2=C(C=C1)C(=O)C3=C(C2=O)SC(=C(C(=O)N)S3)C#N => C1=CC2=C(C=C1)C(=O)C3=C(C2=O)SC4=C(C(=O)NC4=O)S3
9. C1=CC2=C(C=C1)C(=O)C3=C(C(=C(C#N)N3)C#N)C2=O => C1=CC(=C(C=C1)CO)CO.C1=CC(=C(C=C1)C=O)C=O
10. C1=CC2=C(C=C1)C(=O)C(=CC2=O)S/C(=C(/C#N)\O)/C#N.C1=CC2=C(C=C1)C(=O)C(=C(C2=O)O)S/C(=C/C#N)/C#N => D8 (CL902198) (C1=CC2=C(C=C1)C(=O)C3=C(C(=C(C#N)S3)C#N)C2=O)
11. C1=CC2=C(C=C1)C(=O)C(=CC2=O)S/C(=C(/C#N)\O)/C#N.C1=CC2=C(C=C1)C(=O)C(=C(C2=O)O)S/C(=C/C#N)/C#N => NQ (C1=CC2=C(C=C1)C(=O)C=CC2=O)
12. C1=CC2=C(C=C1)C(=O)C3=C(C(=C(C#N)S3)C(=O)N)C2=O => C1=CC2=C(C=C1)C(=O)C(=CC2=O)SC(CC(=O)N)C(=O)N
13. C1=CC2=C(C=C1)C(=O)C3=C(C2=O)SC4=C(C(=O)NC4=O)S3 => C1=CC(=C(C=C1)CO)CO.C1=CC(=C(C=C1)C=O)C=O
14. D8 (CL902198) (C1=CC2=C(C=C1)C(=O)C3=C(C(=C(C#N)S3)C#N)C2=O) => Phthalic acid (C1=CC(=C(C=C1)C(=O)O)C(=O)O)
15. NQ (C1=CC2=C(C=C1)C(=O)C=CC2=O) => Phthalic acid (C1=CC(=C(C=C1)C(=O)O)C(=O)O)
16. C1=CC2=C(C=C1)C(=O)C(=CC2=O)SC(CC(=O)N)C(=O)N => C1=CC(=C(C=C1)CO)CO.C1=CC(=C(C=C1)C=O)C=O